Organism: Drosophila melanogaster
Source: miRTarBase
Content: experimentally tested microRNA to target interactions; genes are those of the organism named

Repressed targets with strong evidence (1):
- Ubx (Ultrabithorax): GFP reporter assay, In situ hybridization, Reporter assay (site AAAAUACGUAAA, GAUGUAUACGUA); GFP reporter assay; PMID 16357215, 18172163

Tested and not found to be a functional target (1):
- abd-A (abdominal A): GFP reporter assay; PMID 18172163

microRNA: dme-miR-iab-4-5p
